Ergothioneine, Ovothiol Biosynthesis, and Distinct Properties of Sulfoxide Synthase EgtBCtha
Crystal Structure of the Ergothioneine Sulfoxide Synthase from Candidatus Chloracidobacterium thermophilum and Structure-Guided Engineering To Modulate Its Substrate Selectivity. Nathchar Naowarojna, et al. ACS Catal. ;9(8):6955-6961. PMC7133768, Scheme 1

a(A) Two aerobic ergothioneine biosynthetic pathways. (B) Ovothiol biosynthetic pathway. (C) Sequence similarity network analysis of ergothioneine sulfoxide synthases and the link between the sulfoxide synthase EgtBCth (in red), Egt1 (in blue), and EgtB (in green). (D) EgtBCth exhibits Egt1- and EgtB-type activities.

Candidate Homo sapiens genes, from OCR of the figure and alias matching: ACSM3, CTH
